A lipid-related gene of Caenorhabditis elegans (LIPID MAPS Proteome Database).

GO function: transferase activity, transferring hexosyl groups (IEA)
GO process: GPI anchor biosynthetic process (IEA)
GO component: endoplasmic reticulum membrane (IEA); integral component of membrane (IEA)
Domains: Mannosyltransferase, DXD

Name of this entry: B0491.1, Protein B0491.1 (Caenorhabditis elegans).